Pathway figure: Disruption of protein rhamnosylation affects the Sporothrix schenckii-host interaction
Paper: Disruption of protein rhamnosylation affects the Sporothrix schenckii-host interaction. Alma K. Tamez-Castrellón, et al. Cell Surf. 2021 Dec;7:100058. PMC8258688, F1

Caption: Synthesis of nucleotide-bound rhamnose in bacteria and fungi. In bacteria the biosyntethic pathway involves four different enzymes (RmlA, RmlB, RmlC and RmlD) and starts with glucose as precursor. The main differences in fungi are the precursor, UDP-glucose in this case, and that the last two steps in the synthesis are carried out by a single enzyme with bifunctional activity (epimerase and reductase).
